Pyridines
organism not stated, Comparative Toxicogenomics Database, MeSH D011725

Interactions in context:
- Pyridines analog binds to and results in decreased activity of MMP3 protein (PMID 15237990)
